peptide-O-fucosyltransferase
Rhea reaction RHEA:70491

Enzyme classification: EC 2.4.1.221, peptide-O-fucosyltransferase
Equation: L-threonyl-[protein] + GDP-beta-L-fucose = 3-O-(alpha-L-fucosyl)-L-threonyl-[protein] + GDP + H(+)
Participants:
- L-threonyl-[protein]: GENERIC:11060; reactive part L-threonine residue (CHEBI:30013)
- GDP-beta-L-fucose [GDP-β-L-fucose(2−)]: CHEBI:57273; formula C16H23N5O15P2, charge -2; SMILES C[C@@H]1O[C@H](OP(=O)([O-])OP(=O)([O-])OC[C@H]2O[C@@H](n3cnc4c(=O)[nH]c(N)nc43)[C@H](O)[C@@H]2O)[C@@H](O)[C@H](O)[C@@H]1O
- 3-O-(alpha-L-fucosyl)-L-threonyl-[protein]: GENERIC:17915; reactive part 3-O-(alpha-L-fucosyl)-L-threonyl residue (CHEBI:189631)
- GDP [GDP(3−)]: CHEBI:58189; formula C10H12N5O11P2, charge -3; SMILES Nc1nc2c(ncn2[C@@H]2O[C@H](COP(=O)([O-])OP(=O)([O-])[O-])[C@@H](O)[C@H]2O)c(=O)[nH]1
- H(+) [hydron]: CHEBI:15378; formula H, charge 1; SMILES [H+]
Reaction SMILES (left to right): *N[C@H](C(*)=O)[C@@H](C)O.C[C@@H]1O[C@H](OP(=O)([O-])OP(=O)([O-])OC[C@H]2O[C@@H](N3/C=N\C4=C3N=C(N)NC4=O)[C@H](O)[C@@H]2O)[C@@H](O)[C@H](O)[C@@H]1O>>*N[C@H](C(*)=O)[C@@H](C)O[C@@H]1O[C@@H](C)[C@@H](O)[C@@H](O)[C@@H]1O.NC1=NC2=C(N=CN2[C@@H]2O[C@H](COP(=O)([O-])OP(=O)([O-])[O-])[C@@H](O)[C@H]2O)C(=O)N1.[H+]
Status: approved, chemically balanced.
Cross-references: MetaCyc RXN-22953; KEGG R09295
General form of 1 reaction(s):
- L-threonyl-[EGF-like domain protein] + GDP-beta-L-fucose = 3-O-(alpha-L-fucosyl)-L-threonyl-[EGF-like domain protein] + GDP + H(+) (RHEA:70539)

Enzymes curated in Swiss-Prot (34 proteins, 20 organisms):
- Arabidopsis thaliana (Mouse-ear cress): SPY, Probable UDP-N-acetylglucosamine--peptide N-acetylglucosaminyltransferase SPINDLY (Q96301; physiological direction left-to-right; experimental; PMID:28244988)
- Caenorhabditis elegans: pfut-1, GDP-fucose protein O-fucosyltransferase 1 (Q18014; physiological direction left-to-right; experimental; PMID:21966509); pad-2, GDP-fucose protein O-fucosyltransferase 2 (Q8WR51; physiological direction left-to-right; experimental; PMID:26854667)
- Cricetulus griseus (Chinese hamster) (Cricetulus barabensis griseus): POFUT1, GDP-fucose protein O-fucosyltransferase 1 (P83337; physiological direction left-to-right; experimental; PMID:8358148, PMID:9023546, PMID:9525914)
- Drosophila melanogaster (Fruit fly): Ofut1, GDP-fucose protein O-fucosyltransferase 1 (Q9V6X7; physiological direction left-to-right; experimental; PMID:12909620, PMID:15692013); Ofut2, GDP-fucose protein O-fucosyltransferase 2 (Q9W589; physiological direction left-to-right; experimental; PMID:16464857)
- Homo sapiens (Human): POFUT4, GDP-fucose protein O-fucosyltransferase 4 (Q495W5; physiological direction left-to-right; experimental; PMID:39775168); POFUT3, GDP-fucose protein O-fucosyltransferase 3 (Q6P4F1; physiological direction left-to-right; experimental; PMID:39775168); POFUT1, GDP-fucose protein O-fucosyltransferase 1 (Q9H488; physiological direction left-to-right; experimental; PMID:11524432); POFUT2, GDP-fucose protein O-fucosyltransferase 2 (Q9Y2G5; physiological direction left-to-right; experimental; PMID:16464858, PMID:22588082)
- Mus musculus (Mouse): Pofut3, GDP-fucose protein O-fucosyltransferase 3 (Q5F2L2; physiological direction left-to-right; by similarity); Pofut4, GDP-fucose protein O-fucosyltransferase 4 (Q8BHC9; physiological direction left-to-right; by similarity); Pofut2, GDP-fucose protein O-fucosyltransferase 2 (Q8VHI3; physiological direction left-to-right; experimental; PMID:20637190); Pofut1, GDP-fucose protein O-fucosyltransferase 1 (Q91ZW2; physiological direction left-to-right; by similarity)
- Plasmodium vivax (strain Salvador I): POFUT2, GDP-fucose protein O-fucosyltransferase 2 (A5K6G1; physiological direction left-to-right; experimental; PMID:28916755)
- Rattus norvegicus (Rat): Pofut3, GDP-fucose protein O-fucosyltransferase 3 (Q5F2L1; physiological direction left-to-right; by similarity); Pofut4, GDP-fucose protein O-fucosyltransferase 4 (Q68FV3; physiological direction left-to-right; by similarity); Pofut1, GDP-fucose protein O-fucosyltransferase 1 (Q6EV70; physiological direction left-to-right; experimental; PMID:9023546)
- Bos taurus (Bovine): POFUT3, GDP-fucose protein O-fucosyltransferase 3 (Q6A198; physiological direction left-to-right; by similarity)
- Canis lupus familiaris (Dog) (Canis familiaris): POFUT3, GDP-fucose protein O-fucosyltransferase 3 (Q5F2N4; physiological direction left-to-right; by similarity)
- Danio rerio (Zebrafish) (Brachydanio rerio): pofut4, GDP-fucose protein O-fucosyltransferase 4 (Q08C60; physiological direction left-to-right; by similarity); pofut3, GDP-fucose protein O-fucosyltransferase 3 (Q5F2N3; physiological direction left-to-right; by similarity)
- Gallus gallus (Chicken): POFUT3, GDP-fucose protein O-fucosyltransferase 3 (Q8AWB5; physiological direction left-to-right; by similarity); POFUT4, GDP-fucose protein O-fucosyltransferase 4 (Q8AWC7; physiological direction left-to-right; by similarity)
- Oryzias latipes (Japanese rice fish) (Japanese killifish): pofut4, GDP-fucose protein O-fucosyltransferase 4 (Q5F2N2; physiological direction left-to-right; by similarity)
- Pan troglodytes (Chimpanzee): POFUT2, GDP-fucose protein O-fucosyltransferase 2 (Q6EV56; physiological direction left-to-right; by similarity); POFUT1, GDP-fucose protein O-fucosyltransferase 1 (Q6EV69; physiological direction left-to-right; by similarity)
- Plasmodium berghei (strain Anka): POFUT2, GDP-fucose protein O-fucosyltransferase 2 (A0A509AKB8; physiological direction left-to-right; by similarity)
- Plasmodium falciparum (isolate NF54): POFUT2, GDP-fucose protein O-fucosyltransferase 2 (W7K6N5; physiological direction left-to-right; by similarity)
- Takifugu rubripes (Japanese pufferfish) (Fugu rubripes): pofut4, GDP-fucose protein O-fucosyltransferase 4 (Q70AG8; physiological direction left-to-right; by similarity)
- Toxoplasma gondii (strain ATCC 50853 / GT1): POFUT2, GDP-fucose protein O-fucosyltransferase 2 (S7WCF5; physiological direction left-to-right; curator inference; PMID:30514763, PMID:30538131)
- Xenopus laevis (African clawed frog): pofut3, GDP-fucose protein O-fucosyltransferase 3 (Q6NTZ6; physiological direction left-to-right; by similarity)
- Xenopus tropicalis (Western clawed frog) (Silurana tropicalis): pofut4, GDP-fucose protein O-fucosyltransferase 4 (Q6A1G2; physiological direction left-to-right; by similarity); pofut3, GDP-fucose protein O-fucosyltransferase 3 (Q6A1G3; physiological direction left-to-right; by similarity)

Literature: PMID:9525914, PMID:28244988, PMID:11524432, PMID:26854667, PMID:39775168
